ADP-L-glycero-beta-D-manno-heptose biosynthesis in Shewanella piezotolerans (strain WP3 / JCM 13877)

Class: Nucleotide-sugar biosynthesis

Sub-pathway: ADP-L-glycero-beta-D-manno-heptose from D-glycero-beta-D-manno-heptose 7-phosphate
Step 1 of 4: Bifunctional protein HldE, gene hldE (swp_5053), UniProt B8CVJ1, EC 2.7.1.167, 2.7.7.70
  D-glycero-beta-D-manno-heptose 7-phosphate + ATP = D-glycero-beta-D-manno-heptose 1,7-bisphosphate + ADP + H(+) [RHEA:27473]
  D-glycero-beta-D-manno-heptose 1-phosphate + ATP + H(+) = ADP-D-glycero-beta-D-manno-heptose + diphosphate [RHEA:27465]
  Evidence for the pathway: by sequence model
Step 3 of 4: Bifunctional protein HldE, gene hldE (swp_5053), UniProt B8CVJ1, EC 2.7.1.167, 2.7.7.70
  D-glycero-beta-D-manno-heptose 7-phosphate + ATP = D-glycero-beta-D-manno-heptose 1,7-bisphosphate + ADP + H(+) [RHEA:27473]
  D-glycero-beta-D-manno-heptose 1-phosphate + ATP + H(+) = ADP-D-glycero-beta-D-manno-heptose + diphosphate [RHEA:27465]
  Evidence for the pathway: by sequence model
Step 4 of 4: ADP-L-glycero-D-manno-heptose-6-epimerase, gene hldD (swp_5055), UniProt B8CVJ3, EC 5.1.3.20
  ADP-D-glycero-beta-D-manno-heptose = ADP-L-glycero-beta-D-manno-heptose [RHEA:17577]
  Cofactors: NADP(+)
  Evidence for the pathway: by sequence model
